50S ribosomal protein L20 (rplT, b1716, UniProt P0A7L3)

Organism: Escherichia coli K-12 MG1655
General function: translation
Specific function: One of the primary rRNA binding proteins, it binds close to the 5'-end of the 23S rRNA. It is important during the early stages of 50S assembly.

Gene Ontology
Function: cytosolic large ribosomal subunit; negative regulation of translation; ribosomal large subunit assembly; rRNA binding; structural constituent of ribosome; translation; translation repressor activity, nucleic acid binding